palmitoleate biosynthesis I (from (5Z)-dodec-5-enoate) (MetaCyc pathway; reactions matched in BKMS-react)

1. palmitoleoyl-[acyl-carrier protein] + H2O = palmitoleic acid + acyl-carrier protein
   enzyme: oleoyl-[acyl-carrier-protein] hydrolase (EC 3.1.2.14) [Homo sapiens FASN, OLAH; Mus musculus Fasn, Olah; Saccharomyces cerevisiae S288C FAS1; Escherichia coli K-12 tesA; Arabidopsis thaliana FATA, FATA2]
   note: natural substrates, generic, protein
   ids: KEGG R08162; MetaCyc RXN-9550; BRENDA BS364433
2. (5Z)-dodec-5-enoyl-[acp] + malonyl-[acp] + H+ = (7Z)-3-oxotetradec-7-enoyl-[acp] + soluble [acyl-carrier protein] + CO2
   enzyme: beta-ketoacyl-[acyl-carrier-protein] synthase II (EC 2.3.1.179) [Escherichia coli K-12 fabF; Bacillus subtilis subsp. subtilis str. 168 fabF]; beta-ketoacyl-[acyl-carrier-protein] synthase I (EC 2.3.1.41) [Homo sapiens FASN, OXSM; Mus musculus Fasn, Oxsm; Saccharomyces cerevisiae S288C CEM1, FAS2; Escherichia coli K-12 fabB; Arabidopsis thaliana KAS1, KAS2, KAS]
   note: natural substrates, generic, protein
   ids: MetaCyc RXN-10654
3. (7Z)-tetradec-7-enoyl-[acp] + malonyl-[acp] + H+ = (9Z)-3-oxohexadec-9-enoyl-[acp] + soluble [acyl-carrier protein] + CO2
   enzyme: beta-ketoacyl-[acyl-carrier-protein] synthase II (EC 2.3.1.179) [Escherichia coli K-12 fabF; Bacillus subtilis subsp. subtilis str. 168 fabF]; beta-ketoacyl-[acyl-carrier-protein] synthase I (EC 2.3.1.41) [Homo sapiens FASN, OXSM; Mus musculus Fasn, Oxsm; Saccharomyces cerevisiae S288C CEM1, FAS2; Escherichia coli K-12 fabB; Arabidopsis thaliana KAS1, KAS2, KAS]
   note: natural substrates, generic, protein
   ids: MetaCyc RXN-10658
4. (3R,7Z)-3-hydroxytetradec-7-enoyl-[acp] + NADP+ = (7Z)-3-oxotetradec-7-enoyl-[acp] + NADPH + H+
   enzyme: 3-oxoacyl-[acyl-carrier-protein] reductase (EC 1.1.1.100) [Homo sapiens CBR4, FASN; Mus musculus Cbr4, Fasn; Saccharomyces cerevisiae S288C OAR1, FAS2; Escherichia coli K-12 fabG; Arabidopsis thaliana At1g24360; Bacillus subtilis subsp. subtilis str. 168 fabG]
   note: natural substrates
   ids: MetaCyc RXN-10655
5. (3R,7Z)-3-hydroxytetradec-7-enoyl-[acp] = (2E,7Z)-tetradeca-2,7-dienoyl-[acp] + H2O
   enzyme: 3-hydroxyacyl-[acyl-carrier-protein] dehydratase (EC 4.2.1.59) [Homo sapiens FASN, HTD2; Mus musculus Fasn; Saccharomyces cerevisiae S288C FAS1; Escherichia coli K-12 fabA, fabZ; Arabidopsis thaliana MTHD; Bacillus subtilis subsp. subtilis str. 168 fabZ]
   note: natural substrates
   ids: MetaCyc RXN-10656
6. (7Z)-tetradec-7-enoyl-[acp] + NAD+ = (2E,7Z)-tetradeca-2,7-dienoyl-[acp] + NADH + H+
   enzyme: enoyl-[acyl-carrier-protein] reductase (NADH) (EC 1.3.1.9) [Saccharomyces cerevisiae S288C FAS1; Escherichia coli K-12 fabI; Arabidopsis thaliana MOD1; Bacillus subtilis subsp. subtilis str. 168 fabI]
   note: natural substrates
   ids: MetaCyc RXN-10657
7. (3R,9Z)-3-hydroxyhexadec-9-enoyl-[acp] + NADP+ = (9Z)-3-oxohexadec-9-enoyl-[acp] + NADPH + H+
   enzyme: 3-oxoacyl-[acyl-carrier-protein] reductase (EC 1.1.1.100) [Homo sapiens CBR4, FASN; Mus musculus Cbr4, Fasn; Saccharomyces cerevisiae S288C OAR1, FAS2; Escherichia coli K-12 fabG; Arabidopsis thaliana At1g24360; Bacillus subtilis subsp. subtilis str. 168 fabG]
   note: natural substrates
   ids: MetaCyc RXN-10659
8. (3R,9Z)-3-hydroxyhexadec-9-enoyl-[acp] = (2E,9Z)-hexadeca-2,9-dienoyl-[acp] + H2O
   enzyme: 3-hydroxyacyl-[acyl-carrier-protein] dehydratase (EC 4.2.1.59) [Homo sapiens FASN, HTD2; Mus musculus Fasn; Saccharomyces cerevisiae S288C FAS1; Escherichia coli K-12 fabA, fabZ; Arabidopsis thaliana MTHD; Bacillus subtilis subsp. subtilis str. 168 fabZ]
   note: natural substrates
   ids: MetaCyc RXN-10660
9. palmitoleoyl-[acp] + NAD+ = (2E,9Z)-hexadeca-2,9-dienoyl-[acp] + NADH + H+
   enzyme: enoyl-[acyl-carrier-protein] reductase (NADH) (EC 1.3.1.9) [Saccharomyces cerevisiae S288C FAS1; Escherichia coli K-12 fabI; Arabidopsis thaliana MOD1; Bacillus subtilis subsp. subtilis str. 168 fabI]
   note: natural substrates
   ids: MetaCyc RXN-10661
Gene names in square brackets are Swiss-Prot proteins with that EC number.